Therapeutic strategies and mechanisms of tumorigenesis of HER2-overexpressing breast cancer
Therapeutic strategies and mechanisms of tumorigenesis of HER2-overexpressing breast cancer. Anna Emde, et al. Crit Rev Oncol Hematol. ;84(Suppl 1):e49-e57. PMC3038194, Figure 1

Heterodimers of HER2/ErbB-2 and either EGFR/ErbB-1 or the kinase-defective ErbB-3/HER3 (note the letter X that symbolizes a defective cytoplasm-facing kinase domain) are shown, along with the growth factor ligands they bind. All ligands share an epidermal growth factor (EGF) motif of 50–60 amino acids. They include, in addition to EGF, epiregulin (EPG), transforming growth factor alpha (TGF-alpha), heparin-binding epidermal growth factor-like factor (HB-EGF), amphiregulin (AR), epiregulin (EPR) and betacellulin. Another group includes 4 classes of neuregulins (NRGs). Note that HER2 is unable to bind a ligand. Nevertheless, HER2 takes part in signaling via its own constitutive phosphorylation, as well as by trans-activation of its heterodimerization partners. Tyrosine phsphorylated receptors are coupled to several biochemical cascades, including the phosphoinositide-3-kinase (PI3K) pathway and the extracellular signal-regulated kinase (ERK), which belongs to the MAPK family. Activation of ERK/MAPK is mediated via the RAS- RAF-MEK pathway and leads to cellular proliferation via the activation of a number of nuclear targets, including the AP1 (FOS and JUN) complex, MYC, which regulates cell cycle progression, and ELK1, a member of the ETS family of transcription factors. SHC and GRB2 are adaptor proteins sharing the ability to bind each other, as well as tyrosine phosphorylated receptors. The EGFR/HER2 heterodimer also couples to phospholipase C (PLC) and the downstream protein kinase C. On the other hand, ErbB-3/HER3-containing heterodimers strongly activate another kinase, AKT, via a lipid kinase, PI3K, leading to activation of mTOR (mechanistic target of rapamycin). Activation of AKT blocks signaling via BAD, a BH3-only protein, which contributes to tissue homeostasis by regulating initiation of apoptosis. Activation of AKT inhibits FKHR and the cyclin-dependent kinase inhibitor p27KIP. The forkhead box O1 (FKHR, FOXO1) transcription factor is a member of the FOXO family of transcription factors, involved in tumor suppression and cell death.

Candidate Homo sapiens genes, from OCR of the figure and alias matching: EGF, TGFA, NRG3, NRG1, NRG2, HBEGF, AR, EGFR, GRB2, BAD, MTOR, ELK1, JUN, FOS
